Rapid genomic changes by mineralotropic hormones and kinase SIK inhibition drive coordinated renal Cyp27b1 and Cyp24a1 expression via CREB modules
Rapid genomic changes by mineralotropic hormones and kinase SIK inhibition drive coordinated renal Cyp27b1 and Cyp24a1 expression via CREB modules. Mark B. Meyer, et al. J Biol Chem. 2022 Nov;298(11):102559. PMC9637672, F12

Summary figure of Cyp27b1 and Cyp24a1 regulation in the kidney. Salt-inducible kinases (SIKs) sequester CRTC2 associated with 14-3-3 proteins in the cytoplasm through phosphorylation of CRTC2. PTH signaling cascade activates Cyp27b1 expression (A) in part by PKA inactivation of SIKs, which allows nuclear translocation of unphosphorylated CRTC2 to complex with CBP and phosphorylated CREB to induce Cyp27b1 expression (green up arrow) through the M1 and M21(a–c) enhancers. SIK inhibition by SK-124 allows translocation of CRTC2 without apparent activation of the PKA pathway or increases of pCREB and CBP to activate Cyp27b1. 1,25(OH)2D3 acts through the VDR and RXR binding at the M1 and M21(a–c) enhancers to suppress Cyp27b1 (red down arrow). SRC1 and SRC3 are involved in PTH/SIK activation, whereas SRC1 is involved in 1,25(OH)2D3 and FGF23 suppression of Cyp27b1. CRTC2 is also increased on the genome by 1,25(OH)2D3 through an unknown mechanism. FGF23 signaling through the FGFR/Klotho (Kl) membrane receptor leads to suppression of Cyp27b1 through an unknown transcription factor (??) or signaling cascade. For Cyp24a1 expression, 1,25(OH)2D3 and FGF23 signaling uses SRC1, SRC3, and CRTC2 signaling for activation. PTH/SIK signaling suppresses Cyp24a1 expression (B). Enhancers −21 kb to −32 kb, DS1. enhancers −35 kb to −37 kb, DS2. CBP, CREB-binding protein; CRTC2, CREB-regulated transcription coactivator; DS, DownStream region; 1,25(OH)2D3, 1,25-dihydroxyvitamin D3; pCREB, phosphorylated (p-133) CREB; PTH, parathyroid hormone; RXR, retinoid X receptor; VDR, vitamin D receptor.

Possible Homo sapiens genes, matched automatically to the figure's text: CRTC2, PTH, METTL1, VDR, CYP24A1, FGF23
